MYO3A Interacting Proteins in the Auditory System
Signalling map from SPIKE. Organism: Homo sapiens.
Data mass spectrometry analysis was combined into HearSpike. While most of the inserted interacting proteins are new in the inner ear, some of them are known to interact in other pathways of the auditory system. Espin, which is known to interact with myosin XVa, connects myosin IIIa to the myosin VIIa protein complex. Fus, which is confirmed to interact with myosin VI, connects myosin IIIa to the BCL2 protein network in the inner ear and dynactin involves myosin IIIa through the caspases protein pathway to the BCL2 protein network. The HEarSpike localizes myosin IIIa in the center of protein-protein interactions that suggesting possible participation of the myo3a protein in stereocilia organization and normal function of its associated mechanoelectrical transduction machinery.

MIR1-1 inhibits (-) G6PD [PMID 14697198]
MIR1-1 inhibits (-) HCN4 [PMID 18458081]
MIR1-1 inhibits (-) BDNF [PMID 14697198]
MIR1-1 inhibits (-) HCN2 [PMID 18458081]
MIR1-2 inhibits (-) G6PD [PMID 14697198]
MIR1-2 inhibits (-) HCN4 [PMID 18458081]
MIR1-2 inhibits (-) BDNF [PMID 14697198]
MIR1-2 inhibits (-) HCN2 [PMID 18458081]
ADGRV1 activates (+) USH2A [PMID 17567809]
ADGRV1 activates (+) VEZT [PMID 17567809]
ADGRV1 activates (+) WHRN [PMID 17567809]
MIR21 inhibits (-) SPRY1 [PMID 19043405]
MIR21 inhibits (-) SPRY2 [PMID 18508928]
MIR21 inhibits (-) PTEN [PMID 17681183]
GLRX inhibits (-) GAPDH by s-glutathionylation. Arnon coment: by S-glutathionylation. In this event the GLRX that is usualy an Deglutathionylation enzyme is promoting the oposite direction of the reaction. [PMID 12556467]
GLRX activates (+) ACTA1 by s-glutathionylation. Arnon coment: In this system the direction of the reaction that GLRX promote is oposite to its regular deglutatoionylation role [PMID 12556467]
PROX1 inhibits (-) ATOH1 by transcription regulation [PMID 18652815]
PROX1 inhibits (-) GFI1 by translational regulation [PMID 18652815]
ATOH1 activates (+) POU4F3 by transcription regulation [PMID 15254021]
POU4F3 activates (+) LHX3 by transcription regulation [PMID 17331196]
POU4F3 activates (+) NTF3 by transcription regulation [PMID 15465029]
POU4F3 activates (+) GFI1 by transcription regulation [PMID 15254021]
POU4F3 activates (+) BDNF by transcription regulation [PMID 15465029]
GFI1 inhibits (-) BAX by transcription regulation [PMID 12874834]
GFI1 activates (+) CDKN1C by translational regulation [PMID 18652815]
ATF4 activates (+) FUS by transcription regulation [PMID 18471544]
FUS inhibits (-) BCL2 [PMID 18471544]
FUS inhibits (-) BCL2L1 [PMID 18471544]
CALM1 activates (+) DAPK1 by physical interaction [PMID 11313698]
CASP3 activates (+) GSN by proteolytic processing. ]generates an N-terminal fragment that cleaves actin in a Ca2+ independent manner, super-active. [PMID 9323209, 9930654]
GSN activates (+) filamentous actin [PMID 15526166]
GSN activates (+) cytosk. stability [PMID 10047530]
filamentous actin activates (+) cytosk. stability [PMID 18613816]
filamentous actin activates (+) Cell rounding and detachment [PMID 10459006]
filamentous actin activates (+) myosin II [PMID 143236]
myosin II activates (+) stress fiber formation by indirect [PMID 14600263]
EGR1 activates (+) PTEN by transcription regulation [PMID 12384981]
ESPN activates (+) MYO15A [PMID 16206170]
MYO15A activates (+) WHRN by physical interaction [PMID 15654330]
GFI1B inhibits (-) CDKN1A by transcription regulation [PMID 12874834]
MAPK1 activates (+) CAD by phosphorylation [PMID 11242034]
MAPK3 activates (+) CAD by phosphorylation [PMID 11242034]
MAPK4 activates (+) CAD by phosphorylation [PMID 11242034]
MAPK6 activates (+) CAD by phosphorylation [PMID 11242034]
MAPK7 activates (+) CAD by phosphorylation [PMID 11242034]
MEN1 inhibits (-) TERT by transcription regulation [PMID 12837246]
MIR133A1 inhibits (-) HCN2 [PMID 18458081]
MIR133A2 inhibits (-) HCN2 [PMID 18458081]
MIR133B inhibits (-) HCN2 [PMID 18458081]
MIR19A inhibits (-) PTEN [PMID 14697198]
MIR214 inhibits (-) PTEN [PMID 18199536]
MYC activates (+) TERT by transcription regulation [PMID 9988278]
NOLC1 inhibits (-) Caseine Kinase 2 by physical interaction [PMID 17038328]
Caseine Kinase 2 activates (+) HDAC3 by phosphorylation [PMID 15805470]
Caseine Kinase 2 inhibits (-) CREB1 by phosphorylation [PMID 20730097]
HDAC3 inhibits (-) CDKN1A by transcription regulation [PMID 16533812]
HDAC3 inhibits (-) RELA by deacetylation [PMID 11533489]
PTPN11 activates (+) TERT by dephosphorylation [PMID 19737086]
TP53 activates (+) PTEN by transcription regulation. Automated transfer [PMID 18431400]
protein kinase, cAMP-dependent activates (+) RELA by phosphorylation [PMID 9660950]
RELA inhibits (-) PTEN by indirect [PMID 14729949]
PTEN inhibits (-) Nuclear factor kappa-B by indirect [PMID 14729949]
PTEN inhibits (-) SP1 by dephosphorylation [PMID 12804776]
PTEN inhibits (-) AKT1 by indirect [PMID 15184909]
PTEN inhibits (-) Class I phosphoinositide-3-kinase by physical interaction [PMID 16540633]
Nuclear factor kappa-B activates (+) NFKB1 by transcription regulation [PMID 1740105]
AKT1 activates (+) TERT by phosphorylation [PMID 10224060]
AKT1 activates (+) CREB1 by phosphorylation [PMID 15725726]
MYO7A activates (+) PCDH15 by physical interaction [PMID 16481439]
PCDH15 activates (+) MYO7A by physical interaction [PMID 16481439]
Regulation of MAPK1 on NFKB1 using Phosphorylation [PMID 1740105, 9988278, 12384981, 12837246, 12874834, 15254021, 15465029, 16533812, 17331196, 18431400, 18471544, 18652815]
Regulation of MAPK3 on NFKB1 using Phosphorylation [PMID 1740105, 9988278, 12384981, 12837246, 12874834, 15254021, 15465029, 16533812, 17331196, 18431400, 18471544, 18652815]
Regulation of MAPK4 on NFKB1 using Phosphorylation [PMID 1740105, 9988278, 12384981, 12837246, 12874834, 15254021, 15465029, 16533812, 17331196, 18431400, 18471544, 18652815]
Regulation of MAPK6 on NFKB1 using Phosphorylation [PMID 1740105, 9988278, 12384981, 12837246, 12874834, 15254021, 15465029, 16533812, 17331196, 18431400, 18471544, 18652815]
Regulation of MAPK7 on NFKB1 using Phosphorylation [PMID 1740105, 9988278, 12384981, 12837246, 12874834, 15254021, 15465029, 16533812, 17331196, 18431400, 18471544, 18652815]

Genes (127): ACTA1, ACTA2, ACTBL2, ACTC1, ACTG1, ACTG2, ADGRV1, AKT1, ATF4, ATOH1, BAX, BCL2, BCL2L1, BDNF, CAD, CALM1, CALM2, CAMK2A, CASP3, CDH23, CDKN1A, CDKN1C, CFTR, CLRN1, CMKLR2, CREB1, CREBBP, DAB2, DAPK1, DCTN1, EGR1, EPCAM, ESPN, FUS, G6PD, GAPDH, GFAP, GFI1, GFI1B, GIPC1, GLRX, GPER1, GSN, HCN2, HCN4, HDAC1, HDAC2, HDAC3, LHX3, MAGI1, MAP2, MAPK1, MAPK3, MAPK4, MAPK6, MAPK7, MEN1, MIR1-1, MIR1-2, MIR133A1, MIR133A2, MIR133B, MIR19A, MIR21, MIR214, MPDZ, MYC, MYH10, MYH14, MYH9, MYO10, MYO15A, MYO16, MYO18A, MYO18B, MYO19, MYO1A, MYO1B, MYO1C, MYO1D, MYO1E, MYO1F, MYO1G, MYO1H, MYO3A, MYO3B, MYO5A, MYO5B, MYO5C, MYO6, MYO7A, MYO7B, MYO9A, MYO9B, MYOC, MYOCD, MYOD1, MYOG, MYOM1, MYOM2, MYOM3, MYOT, MYOZ1, MYOZ2, MYOZ3, NFKB1, NOLC1, NTF3, PCDH15, POU4F3, PROX1, PTEN, PTPN11, REL, RELA, RELB, SMAD5, SP1, SPRY1, SPRY2, TERT, TP53, USH1C, USH1G, USH2A, VEZT, WHRN